Text mining of the figure suggests these Homo sapiens genes: PROS1, CAT, ACE, F7, CTSD, VCAM1, ADIPOQ, BGN, LUM, FETUB, GSN, EFEMP1, APOB, PZP, THBS4, APOC3, SAA4, CS, SAA1
Text mining of the figure suggests these Mus musculus genes: Pros1, Cat, Ace, F7, Ctsd, Vcam1, Serpina1a, Adipoq, Serpina1b, Serpina1e, Bgn, Lum, Fetub, Gsn, Efemp1, Apob, Pzp2, Thbs4, Apoc3, Saa3, Saa4, Cs, Apoca, Saa1

Caption: The protein–protein interactions for the differentially expressed proteins in ApoE−/−/LDLR−/− mice (vs. WT) that were analysed using STRING 11 software. In the network analysis the differentially expressed proteins were presented as nodes, whereas edges represent predicted protein–protein associations. Using the protein interaction network analysis tool (STRING database), seven networks of the associated proteins were found among the differentially expressed proteins that were depicted by relevant colours. These included proteins mainly involved in: (1) acute phase response and/or being a constituent of lipoprotein particles (olive), (2) coagulation cascade (red), (3) alternative complement pathway (mint), (4) existing as inhibitors of serine proteases (light blue), (5) participating in adhesion of leukocytes to endothelial cells/renin-angiotensin system over-activation or modulation of oxidative stress (turquoise), (6) modulation of extracellular interactions/extracellular matrix re-organization (salmon), and (7) others – the disconnected node in the network represented by creatine kinase (hidden in the plot)
Paper: Multi-omic signatures of atherogenic dyslipidaemia: pre-clinical target identification and validation in humans. Mariola Olkowicz, et al. J Transl Med. 2021;19:6. PMC7789501, F2
Pathway figure: Protein–protein interactions for the differentially expressed proteins in ApoE−/−/LDLR−/− mice (vs
